Organisms with evidence: not recorded in this copy
Source: MetaCyc

Reaction steps:
1. a fatty acyl-[acyl-carrier protein] + an α-Kdo-(2->4)-α-Kdo-(2->6)-[lipid IVA] => an α-Kdo-(2->4)-α-Kdo-(2->6)-(acyl)-[lipid IVA] + a soluble [acyl-carrier protein] (EC 2.3.1.241)
   no enzyme is linked to this step in the database
2. a fatty acyl-[acyl-carrier protein] + an α-Kdo-(2->4)-α-Kdo-(2->6)-(acyl)-[lipid IVA] => an α-Kdo-(2->4)-α-Kdo-(2->6)-(acyl)2-[lipid IVA] + a soluble [acyl-carrier protein] (EC 2.3.1.243)
   no enzyme is linked to this step in the database

Pathway name: (Kdo)2-lipid A biosynthesis (generic)

Identifier: PWY-8285
Pathway class: Kdo-lipid A biosynthesis
Linked pathways: an α-Kdo-(2->4)-α-Kdo-(2->6)-[lipid IVA] -> Kdo transfer to lipid IVA (generic)
Expected taxonomic range: Thermodesulfobacteria; Tenericutes; Negativicutes; Cyanobacteriota/Melainabacteria group; PVC group; Synergistetes; Spirochaetes; Nitrospirae; Nitrospinota/Tectimicrobiota group; Candidatus Krumholzibacteriota; Fusobacteria; FCB group; Elusimicrobia; Dictyoglomi; Deferribacteres; Coprothermobacterota; Coleospermum; Chrysiogenetes; Calditrichota; Caldisericota/Cryosericota group; unclassified Bacteria; Aquificae; Acidobacteria; Pseudomonadota
